Regulon: Pnp regulon
Organism: Escherichia coli K-12 MG1655
Source: RegulonDB 14.5
Regulator type: regulator
Targets: 1 genes (0 activated, 1 repressed, 0 both)

Regulated transcription units and genes:
- pnp: pnp, polynucleotide phosphorylase
    repressor; weak evidence (inferred from expression pattern; inferred from high throughput direct assay). PMID 25825432
